Curated chemical-gene interactions, Comparative Toxicogenomics Database
Organism: Homo sapiens

The compound results in increased expression of protein:
- CCNB1 (PMID 38258067)

Interactions in context:
- [navitoclax co-treated with the compound] results in increased activity of CASP3 protein (PMID 38258067)

Effects on cell and tissue processes:
- [navitoclax co-treated with the compound] results in increased apoptotic process, in A549 Cells (PMID 38258067)
- [navitoclax co-treated with the compound] results in increased apoptotic process, in A549 Cells, Spheroids, Cellular (PMID 38258067)
- the compound results in increased cell death, in A549 Cells (PMID 38258067)
- navitoclax promotes the reaction [the compound results in increased cell death], in A549 Cells (PMID 38258067)
- the compound promotes the reaction [navitoclax results in decreased cell population proliferation], in A549 Cells (PMID 38258067)
- the compound results in decreased cell population proliferation, in A549 Cells (PMID 38258067)
- navitoclax promotes the reaction [the compound results in decreased cell population proliferation], in A549 Cells (PMID 38258067)
- the compound promotes the reaction [navitoclax results in decreased cellular metabolic process], in A549 Cells (PMID 38258067)
- the compound promotes the reaction [navitoclax results in decreased cellular metabolic process], in A549 Cells, Spheroids, Cellular (PMID 38258067)
- the compound results in decreased cellular metabolic process, in A549 Cells (PMID 38258067)
- [navitoclax co-treated with the compound] results in decreased cellular metabolic process, in A549 Cells, Spheroids, Cellular (PMID 38258067)
- navitoclax promotes the reaction [the compound results in decreased cellular metabolic process], in A549 Cells (PMID 38258067)
- the compound results in increased negative regulation of cell cycle, in A549 Cells (PMID 38258067)
- navitoclax inhibits the reaction [the compound results in increased negative regulation of cell cycle], in A549 Cells (PMID 38258067)

Compound: GSK923295 (MeSH C571460)
